Arterial Stiffness: A focus on vascular calcification and its link to bone mineralization
Arterial Stiffness: A focus on vascular calcification and its link to bone mineralization. Yabing Chen, et al. Arterioscler Thromb Vasc Biol. ;40(5):1078-1093. PMC7199843, F2

Genetic and cellular determinants that regulate pyrophosphate and phosphate homeostasis and the formation of hydroxyapatite crystals in the ECM. The key enzymes (ENPP1, CD73 and ALP) and transporters (ANK and ABCC6) that mediate the ATP metabolic pathway and pyrophosphate catalysis are detailed. The functions of matrix vesicle (MV) that carry and transport calcium/phosphate (Ca++/Pi) and matrix proteins to ECM for the formation of hydroxyapatite crystals and the secretion factors that are important for calcium binding and inhibition of the formation of hydroxyapatite crystals (MGP, OPN and Fetuin-A) are highlighted.

Automatic matches of the figure's words to Homo sapiens gene names (unchecked): ABCC6, MGP, CAP1
